Pathway figure: Antioxidant and mitochondrial protective effects of EPS in PD
Paper: Repurposing of epalrestat for neuroprotection in parkinson’s disease via activation of the KEAP1/Nrf2 pathway. Huafang Jia, et al. J Neuroinflammation. 2025;22(NA). PMC12042445, F8
Possible Homo sapiens genes, matched automatically to the figure's text: KEAP1, GCLC, BAX, CAT

Caption: The antioxidant and mitochondrial protective effects of EPS in PD. EPS binds to KEAP1, which further promotes the activation of Nrf2 signaling pathway, thereby suppressing oxidative stress and enhancing mitochondrial function, ultimately protecting DAergic neurons in PD
